Reaction: (22S)-22-hydroxycampest-4-en-3-one (MNXM1371528) = (22S)-22-hydroxycampesterol (MNXM1371627)
Not balanced or not checked.
Compounds:
- (22S)-22-hydroxycampest-4-en-3-one (MNXM1371528; chebi:72330), C28H46O2, charge 0, SMILES CC(C)[C@H](C)C[C@H](O)[C@@H](C)[C@H]1CC[C@H]2[C@@H]3CCC4=CC(=O)CC[C@]4(C)[C@H]3CC[C@]12C
- (22S)-22-hydroxycampesterol (MNXM1371627; chebi:72331), C28H48O2, charge 0, SMILES CC(C)[C@H](C)C[C@H](O)[C@@H](C)[C@H]1CC[C@H]2[C@@H]3CC=C4C[C@@H](O)CC[C@]4(C)[C@H]3CC[C@]12C

The same reaction in each source database:
- ModelSEED: 22alpha-Hydroxy-campesterol = 2 H+ + 22alpha-Hydroxy-campest-4-en-3-one

Names: 22alpha-Hydroxy-campesterol:3-oxosteroid Delta5-Delta4-isomerase,NAD+ 3-oxidoreductase; 22alpha-Hydroxy-campesterol:3-oxosteroid; Delta5-Delta4-isomerase,NAD+ 3-oxidoreductase; R07446; rxn1140_x; rxn1140_r

Source identifiers: ModelSEED rxn07279, ModelSEED rxn33008, ModelSEED rxn33010
MetaNetX MNXR196010
